MNXR168644: reaction in the MetaNetX namespace

Reaction: an N-acyl-sphingoid base + H(+) + phosphocholine = an N-(acyl)-sphingosylphosphocholine + H2O
Mass and charge balanced.

The same reaction in each source database:
- Rhea 45300: an N-(acyl)-sphingosylphosphocholine + H2O = an N-acyl-sphingoid base + phosphocholine + H(+)
